tetracosanal (cpd24942) in ModelSEED biochemistry

formula C24H48O, charge 0, mass 352.0; SMILES CCCCCCCCCCCCCCCCCCCCCCCC=O; InChIKey HGINZVDZNQJVLQ-UHFFFAOYSA-N

MetaCyc CPD-7885

Formed in:
- NADP + 1-tetracosanol <=> NADPH + H+ + tetracosanal (rxn36135, EC 1.1.1.71)
- NAD + 1-tetracosanol <=> NADH + H+ + tetracosanal (rxn36136, EC 1.1.1.71)
- O2 + 1-tetracosanol => H2O2 + tetracosanal (rxn37773)
Consumed in:
- H+ + tetracosanal <=> CO + Tricosane (rxn28934)
- H2O + NADP + tetracosanal <=> NADPH + 4 H+ + Nervonic acid (rxn36491, EC 1.2.1.5)
- H2O + NAD + tetracosanal <=> NADH + 4 H+ + Nervonic acid (rxn36492, EC 1.2.1.5)
- H2O + NADP + tetracosanal => NADPH + 2 H+ + tetracosanoate (rxn36556, EC 1.2.1.5)
- H2O + NAD + tetracosanal => NADH + 2 H+ + tetracosanoate (rxn36557, EC 1.2.1.5)